(1R,5aS,6R)-4a-Hydroxy-1,4,4a,5,5a,6,9,10a-octahydrophenazine-1,6-dicarboxylate
KEGG compound C21473

Properties
Formula: C14H16N2O5
Exact mass: 292.1059
Mol weight: 292.29

Reactions
2 (1R,6S)-6-Amino-5-oxocyclohex-2-ene-1-carboxylate <=> (1R,5aS,6R)-4a-Hydroxy-1,4,4a,5,5a,6,9,10a-octahydrophenazine-1,6-dicarboxylate + H2O (R11568)
(1R,5aS,6R)-4a-Hydroxy-1,4,4a,5,5a,6,9,10a-octahydrophenazine-1,6-dicarboxylate <=> (1R,6R)-1,4,5,5a,6,9-Hexahydrophenazine-1,6-dicarboxylate + H2O (R11569)

Pathways
Phenazine biosynthesis (map00405)
Metabolic pathways (map01100)
Biosynthesis of secondary metabolites (map01110)

Modules
Pyocyanine biosynthesis, chorismate => pyocyanine (M00835)

Cross-references
PubChem: 329970425
ChEBI: 176942
